Pathway figure: Stem Cell-Derived Exosomes Potential Therapeutic Roles in Cardiovascular Diseases
Paper: Stem Cell-Derived Exosomes Potential Therapeutic Roles in Cardiovascular Diseases. Selvaraj Jayaraman, et al. Front Cardiovasc Med. 2021;8:723236. PMC8382889, F1
Text mining of the figure suggests these Homo sapiens genes: CD9, CD81, EDIL3, EGFR, CD24, LRG1, CD63
Text mining of the figure suggests these Mus musculus genes: Cd9, Cd81, Edil3, Egfr, Lrg1, Cd63

Caption: (A) A schematic representation of the major vital components of the endosomal pathway synthesis and release. (B) Represents standard exosomal -markers that have been reported to serve as biomarkers for the identification of certain diseases. Exosomal cargo composed of various proteins, mRNA, miRNA and DNA.
